Enzyme: (-)-alpha-amorphene synthase
EC 4.2.3.162
Class: Lyases > Carbon-oxygen lyases > Acting on phosphates
Systematic name: (2E,6E)-farnesyl-diphosphate diphosphate-lyase [cyclizing, (-)-alpha-amorphene-forming]

Reaction:
- (2E,6E)-farnesyl diphosphate = (-)-alpha-amorphene + diphosphate

Reactions in KEGG:
- trans,trans-Farnesyl diphosphate <=> (-)-alpha-Amorphene + Diphosphate (R11827)

Substrates:
- (2E,6E)-farnesyl diphosphate

Products:
- (-)-alpha-amorphene; diphosphate

Comment:
- The enzyme, found in the bacterium Streptomyces viridochromogenes, is specific for (2E,6E)-farnesyl diphosphate and produces only (-)-alpha-amorphene.

Orthologs:
- (-)-alpha-amorphene synthase (K28675)

History:
- EC 4.2.3.162 created 2017

References:
- Rabe P and Dickschat JS. Rapid chemical characterization of bacterial terpene synthases. Angew Chem Int Ed Engl 52:1810-2 (2013) PMID:23307484
- Rinkel J et al. Lessons from 1,3-Hydride Shifts in Sesquiterpene Cyclizations. Angew Chem Int Ed Engl 55:13593-13596 (2016) PMID:27666571
- Rabe P et al. Mechanistic investigations on six bacterial terpene cyclases. Beilstein J Org Chem 12:1839-1850 (2016) PMID:27829890
